Relations of Homo sapiens GJB6 in Comparative Toxicogenomics Database, through Pathway Commons
Pathway Commons computed the links between genes from records about chemicals. Many just mean that two genes share a chemical or a treatment in the cited papers.

GJB6 has its expression controlled by PPARA [PMID 19710929].
GJB6 is affected by 3,4-dichloroaniline [PMID 24172598]; Arsenic [PMID 32525701]; Lactic Acid [PMID 30851411]; all-trans-retinoic acid [PMID 21934132]; avobenzone [PMID 31016361]; benzo[a]pyrene [PMID 21569818, 27901495, 30453624]; cadmium dichloride [PMID 21457566]; diuron [PMID 24172598]; pirinixic acid [PMID 19710929]; sodium arsenite [PMID 34032870]; sodium dodecyl sulfate [PMID 31734321]; valproic acid [PMID 24383497].